A biosynthetic gene cluster
Organism: Pochonia chlamydosporia (NCBI taxon 280754)
Biosynthetic class: PKS
Locus: EU520419.1
Annotation: completeness unknown, quality questionable.

Genes, in cluster order
- Rdc1 (ACD39770.1; 2090 aa, - strand): non-reducing polyketide synthase. predicted role: biosynthetic; domain order SAT - PKS_KS(Iterative-KS) - PKS_AT - PT - ACP - Thioesterase
- Rdc2 (ACD39771.1; 519 aa, + strand): non-heme halogenase. predicted role: biosynthetic, additional; domains Trp_halogenase
- Rdc3 (ACD39772.1; 539 aa, + strand): major facilitator superfamily transporter. predicted role: transport
- Rdc4 (ACD39773.1; 492 aa, - strand): cytochrome P450. predicted role: biosynthetic, additional; domains p450
- Rdc5 (ACD39774.1; 2383 aa, + strand): reducing polyketide synthase. predicted role: biosynthetic; domain order PKS_KS(Iterative-KS) - PKS_AT - PKS_DH - PKS_ER - PKS_KR - PKS_PP

References: PMID 18567690

This cluster makes radicicol (MIBiG BGC0000134).

Compounds
- radicicol: C18H17ClO6, 364.0714 Da; SMILES CC1CC2OC2C=CC=CC(=O)CC2=C(C(O)=CC(O)=C2Cl)C(=O)O1; database ids npatlas:NPA03487, pubchem:6323491